Regulon: IscR regulon
Organism: Comamonas testosteroni KF-1
Source: RegPrecise 3
Regulator type: Transcription factor
Regulation mode: activator (repressor)
Size: 7 genes in 1 operons
Method: comparative genomics reconstruction; positions are relative to the first gene's start codon
Biological process: Iron-sulfur cluster biogenesis
Effector: Iron-sulfur cluster redox state
Regulator family: Rrf2
Regulator locus tag: CtesDRAFT_1260
Regulog: IscR - Comamonadaceae

Regulated operons:
Operon iscR-iscS-iscU-iscA-hscB-hscA-fdx
  Sites: TTACCCGACAAAATTGATGGGGAAT at -182 (score 5.8); ATACTCGCGTCAAACACTCAACAAC at -152 (score 5.6)
  iscR (CtesDRAFT_1260): Iron-sulfur cluster regulator IscR
  iscS (CtesDRAFT_1261): Cysteine desulfurase (EC 2.8.1.7), IscS subfamily
  iscU (CtesDRAFT_1262): Iron-sulfur cluster assembly scaffold protein IscU
  iscA (CtesDRAFT_1263): Iron binding protein IscA for iron-sulfur cluster assembly
  hscB (CtesDRAFT_1264): Chaperone protein HscB
  hscA (CtesDRAFT_1265): Chaperone protein HscA
  fdx (CtesDRAFT_1266): ferredoxin, 2Fe-2S type, ISC system
